Organism: Bacillus cereus (strain G9842)

Member: D-alanine--D-alanyl carrier protein ligase, gene dltA (BCG9842_B3920), UniProt B7IN64, EC 6.2.1.54
  holo-[D-alanyl-carrier protein] + D-alanine + ATP = D-alanyl-[D-alanyl-carrier protein] + AMP + diphosphate [RHEA:55132]
  Location: Cytoplasm
  Evidence for the pathway: by sequence model
Member: D-alanyl carrier protein, gene dltC (BCG9842_B3922), UniProt B7IN62
  Location: Cytoplasm
  Function: Carrier protein involved in the D-alanylation of lipoteichoic acid (LTA). The loading of thioester-linked D-alanine onto DltC is catalyzed by D-alanine--D-alanyl carrier protein ligase DltA. The DltC-carried D-alanyl group is further transferred to cell membrane phosphatidylglycerol (PG) by forming an ester bond, probably catalyzed by DltD. D-alanylation of LTA plays an important role in modulating the properties of the cell wall in Gram-positive bacteria, influencing the net charge of the cell wall.
  Evidence for the pathway: by sequence model

Pathway: lipoteichoic acid biosynthesis (cell wall biogenesis) in Bacillus cereus (strain G9842).
